EC 3.2.1.193: ginsenosidase type I (BRENDA)
BRENDA pathways: ginsenoside metabolism
MetaCyc pathways: ginsenoside degradation I; ginsenoside degradation II; ginsenoside degradation III

Yu, H.; Zhang, C.; Lu, M.; Sun, F.; Fu, Y.; Jin, F. Purification and characterization of new special ginsenosidase hydrolyzing multi-glycosides of protopanaxadiol ginsenosides, ginsenosidase type I (2007), Chem. Pharm. Bull., 55, 231-235.
Organisms: Aspergillus sp., Aspergillus sp. g48p
Reaction and mechanism: a protopanaxadiol-type ginsenoside with two glucosyl residues at position 3 + H2O = a protopanaxadiol-type ginsenoside with one glucosyl residue at position 3 + D-glucopyranose (Hydrolysis of the 3-O-beta-D-(1->2)-glucosidic bond, the 3-O-beta-D-glucopyranosyl bond and the 20-O-beta-D-(1->6)-glycosidic bond of protopanaxadiol-type ginsenosides. The enzyme usually leaves a single glucosyl residue attached at position 20 and no glucosyl or one glucosyl residue at position 3. Starting with a ginsenoside that is glycosylated at both positions (e.g. ginsenoside Rb1, Rb2, Rb3, Rc or Rd), the most common products are ginsenoside F2 and ginsenoside C-K with low amounts of ginsenoside Rh2.) [Aspergillus sp.]
Substrates and products: ginsenoside Rb1 + H2O -> ginsenoside F2 + 2 D-glucose (ginsenoside F2 is a main product plus ginsenoside C-K, produces small amounts of ginsenoside Rh2. Hydrolysis of 3-O-beta-D-(1->2)-glucoside and 20-O-beta-D-(1->6)-glucoside) [Aspergillus sp., Aspergillus sp. g48p]; ginsenoside Rb2 + H2O -> ginsenoside F2 + D-glucose + L-arabinopyranose (ginsenoside F2 is a main product plus ginsenoside C-K, produces small amounts of ginsenoside Rh2. Hydrolysis of 3-O-beta-D-(1->2)-glucoside and 20-O-alpha-D-(1->6)-arabinopyranoside) [Aspergillus sp., Aspergillus sp. g48p]; ginsenoside Rb3 + H2O -> ginsenoside F2 + D-glucose + D-xylose (ginsenoside F2 is a main product plus ginsenoside C-K, produces small amounts of ginsenoside Rh2. Hydrolysis of 3-O-beta-D-(1->2)-glucoside and 20-O-beta-D-(1->6)-xyloside) [Aspergillus sp., Aspergillus sp. g48p]; ginsenoside Rc + H2O -> ginsenoside F2 + D-glucose + L-arabinofuranose (ginsenoside F2 is a main product plus ginsenoside C-K, produces small amounts of ginsenoside Rh2. Hydrolysis of 3-O-beta-D-(1->2)-glucoside and 20-O-alpha-D-(1->6)-arabinofuranoside) [Aspergillus sp., Aspergillus sp. g48p]; ginsenoside Rd + H2O -> ginsenoside + D-glucose (ginsenoside F2 is a main product plus ginsenoside C-K, produces small amounts of ginsenoside Rh2. Hydrolysis of 3-O-beta-D-(1->2)-glucoside) [Aspergillus sp.]; the enzyme can hydrolyze different glycoside of protopanaxadiol type ginsenosides, can hydrolyze the 3(carbon)-O-beta-glucoside of Rb1, Rb2, Rb3, Rc, Rd, can hydrolyze 20(carbon)-O-beta-glucoside of Rb1, 20-O-beta-xyloside of Rb3, 20-O-alpha-arabinoside(p) of Rb2 and 20-O-alpha-arabinoside(f) of Rc to produce mainly F2, compound-K (C-K) and small Rh2, but can not hydrolyze the glycosides of protopanaxatriol type ginsenoside such as Re, Rf, Rg1 [Aspergillus sp., Aspergillus sp. g48p]
Metals and ions: Ca2+ (50-100 mM, slight activation) [Aspergillus sp.]; Mg2+ (50-100 mM, slight activation) [Aspergillus sp.]
Inhibitors (-): Cu2+ [Aspergillus sp.]; Pb2+ [Aspergillus sp.]
Specific activity: 2.4 µmol/min/mg (40°C, pH not specified in the publication, substrate: ginsenoside Rg3) [Aspergillus sp.]
Subunits: x * 80000, SDS-PAGE [Aspergillus sp.]
Molecular weight: 80000 Da (x * 80000, SDS-PAGE) [Aspergillus sp.]
pH optimum: 5 [Aspergillus sp.]
pH range: 4-8 (pH 4.0: about 80% of maximal activity, pH 8.0: about 50% of maximal activity) [Aspergillus sp.]
Temperature optimum: 40 °C (assay at) [Aspergillus sp.]; 50 °C [Aspergillus sp.]
Temperature range: 20-70 °C (20°C: about 60% of maximal activity, 70°C: about 60% of maximal activity) [Aspergillus sp.]
pH stability: 4.5-7 (stable) [Aspergillus sp.]
Thermal stability: 20-40 °C (48 h, stable) [Aspergillus sp.]

Upadhyaya, J.; Yoon, M.S.; Kim, M.J.; Ryu, N.S.; Song, Y.E.; Kim, Y.H.; Kim, M.K. Purification and characterization of a novel ginsenoside Rc-hydrolyzing beta-glucosidase from Armillaria mellea mycelia (2016), AMB Express, 6, 112 .
Organisms: Armillaria mellea, Armillaria mellea KACC 50013, Ganoderma applanatum, Ganoderma applanatum KACC 53688, Ganoderma lucidum, Ganoderma lucidum KACC 42231, Pleurotus ostreatus, Pleurotus ostreatus KACC 50356, Sanghuangporus baumii, Sanghuangporus baumii KACC 53719
Natural substrates and products: compound Mc + H2O -> compound K + L-arabinofuranose [Armillaria mellea, Armillaria mellea KACC 50013]; compound Mc1 + H2O -> compound Mc + D-glucose [Armillaria mellea]; ginsenoside F2 + H2O -> compound K + D-glucose [Armillaria mellea]; ginsenoside Rc + H2O -> ginsenoside Rd + L-arabinofuranose [Pleurotus ostreatus, Ganoderma lucidum, Armillaria mellea, Ganoderma applanatum, Sanghuangporus baumii, Ganoderma lucidum KACC 42231, Armillaria mellea KACC 50013, Pleurotus ostreatus KACC 50356, Ganoderma applanatum KACC 53688, Sanghuangporus baumii KACC 53719]; ginsenoside Rc + H2O -> compound Mc1 + D-glucose [Armillaria mellea]; ginsenoside Rd + H2O -> ginsenoside F2 + D-glucose [Armillaria mellea]
Substrates and products: 4-nitrophenyl-alpha-L-arabinofuranoside + H2O -> 4-nitrophenol + L-arabinofuranose (30% activity compared to 4-nitrophenyl-beta-D-glucopyranoside) [Armillaria mellea, Armillaria mellea KACC 50013]; 4-nitrophenyl-alpha-L-arabinopyranoside + H2O -> 4-nitrophenol + L-arabinopyranose (10% activity compared to 4-nitrophenyl-beta-D-glucopyranoside) [Armillaria mellea, Armillaria mellea KACC 50013]; 4-nitrophenyl-beta-D-glucopyranoside + H2O -> 4-nitrophenol + D-glucopyranose [Armillaria mellea]; enzyme BG-1 hydrolyzes alpha-(1->6)-arabinofuranosidic linkage at the C-20 site or outer beta-(1->2)-glucosidic linkage at the C-3 site of G-Rc to produce ginsenoside Rd and compound Mc1, respectively. The enzyme also hydrolyzes outer and inner glucosidic linkages at the C-3 site of ginsenoside Rd to produce compound K via ginsenoside F2, and inner glucosidic linkage at the C-3 site of compound Mc1 to produce ginsenoside compound Mc. Compound Mc is also slowly hydrolyzes alpha-(1->6)-arabinofuranosidic linkage at the C-20 site to produce compound K with reaction time prolongation. Finally, the pathways for formation of C-Mc and C-K from G-Rc by enzyme BG-1 are G-Rc -> C-Mc1 -> C-Mc and G-Rc -> G-Rd -> G-F2 -> C-K, respectively. Compound identification by TLC, HPLC, NMR spectroscopic, and UPLC/Q-TOF-MS analysis, detailed overview. No activity with 4-nitrophenyl -alpha-D-glucopyranoside and 4-nitrophenyl-alpha- and -beta-galactopyranoside [Armillaria mellea, Armillaria mellea KACC 50013]; the enzyme from hydrolyzes selectively alpha-(1->6)-arabinofuranosidic linkage at the C-20 position of ginsenoside Rc without attacking any other beta-glucosidic and arabinofuranosidic linkages [Ganoderma applanatum, Ganoderma applanatum KACC 53688]; the enzyme hydrolyzes selectively alpha-(1->6)-arabinofuranosidic linkage at the C-20 position of ginsenoside Rc without attacking any other beta-glucosidic and arabinofuranosidic linkages [Pleurotus ostreatus, Ganoderma lucidum, Sanghuangporus baumii, Ganoderma lucidum KACC 42231, Pleurotus ostreatus KACC 50356, Sanghuangporus baumii KACC 53719]
Specific activity: 17.9 µmol/min/mg (substrate ginsenoside Rc, pH 4.5, 50°C) [Armillaria mellea]
Function: evolution (Armillaria mellea beta-glucosidase exists in three isomeric forms, BG-1, BG-2 and BG-3, that they exhibit different retention behaviors on DEAE cellulose column and hydrolytic activity toward 4-nitrophenyl beta-D-glucopyranoside. Moreover, when ginsenosides Rc, Rb1 andRd are used as substrates, isozyme BG-1 shows different hydrolytic activity from those of isozymes BG-2 and BG-3) [Armillaria mellea]
Source tissue: mycelium [Pleurotus ostreatus, Ganoderma lucidum, Armillaria mellea, Ganoderma applanatum, Sanghuangporus baumii]
Subunits: x * 121500, SDS-PAGE [Armillaria mellea]
pH optimum: 4-4.5 [Armillaria mellea]
Temperature optimum: 45-50 °C (the optimum temperature for compound Mc and compound K formation are slightly different, 55-60°C for C-Mc and 45-50°C for compound K) [Armillaria mellea]; 55-60 °C (the optimum temperature for compound Mc and compound K formation are slightly different, 55-60°C for C-Mc and 45-50°C for compound K) [Armillaria mellea]
Purification: native enzyme 33.8fold from mycelium by ammonium sulfate fractionation, anion exchange chromatographydialysis, lyophilization, and gel filtration [Armillaria mellea]
Names used: BG-1 [Armillaria mellea]; ginsenoside Rc-hydrolyzing beta-glucosidase [Pleurotus ostreatus, Ganoderma lucidum, Armillaria mellea, Ganoderma applanatum, Sanghuangporus baumii]

Shin, K.C.; Hong, S.H.; Seo, M.J.; Oh, D.K. An amino acid at position 512 in beta-glucosidase from Clavibacter michiganensis determines the regioselectivity for hydrolyzing gypenoside XVII (2015), Appl. Microbiol. Biotechnol., 99, 7987-7996 .
Organisms: Clavibacter michiganensis, Clavibacter michiganensis DSM 46364
Substrates and products: gypenoside XVII + H2O -> F2 + D-glucose (GypXVI, enzyme mutants W512A and W512K hydrolyze the inner glucose linked to the C-3 position and the outer glucose linked to the C-20 position of GypXVII to produce GypLXXV (cf. EC 3.2.1.191) and F2. Mutant W512R hydrolyzes only the outer glucose linked to the C-20 position of GypXVII to produce F2. The wild-type enzyme hydrolyzes GypXVI only to gypenoside LXXV, GypLXXV) [Clavibacter michiganensis, Clavibacter michiganensis DSM 46364]; recombinant wild-type beta-glucosidase from Clavibacter michiganensis specifically hydrolyzes the outer and inner glucose linked to the C-3 position in protopanaxadiol (PPD)-type ginsenosides (EC 3.2.1.191) and the C-6 position in protopanaxatriol (PPT)-type ginsenosides (EC 3.2.1.194) except for the hydrolysis of gypenoside LXXV (GypLXXV). The enzyme converts gypenoside XVII (GypXVII) to GypLXXV by hydrolyzing the inner glucose linked to the C-3 position [Clavibacter michiganensis, Clavibacter michiganensis DSM 46364]
Function: the amino acid at position 512 in beta-glucosidase from Clavibacter michiganensis determines the regioselectivity for hydrolyzing gypenoside XVII, obtained from the GypXVII-docked homology models of beta-glucosidase. Homology modeling of Clavibacter michiganensis beta-glucosidase based on the crystal structure of beta-D-glucan exohydrolase from Hordeum vulgare (PDB ID 1EX1) as a template [Clavibacter michiganensis]
Variants: the hydrolytic pathways of enzyme mutants E83A, R131A, R199A, H238A, E332A, and L509A convert GypXVII to GypLXXV, showing the same regioselectivity as the wild-type enzyme. But mutant W512A converts GypXVII to GypLXXV and F2 (cf. EC 3.2.1.193), indicating that the variant simultaneously hydrolyzes the inner glucose linked to the C-3 position and the outer glucose linked to the C-20 position in GypXVII. Mutant W512F variant enzyme containing an aromatic side chain converts GypXVII as a substrate to GypLXXV, while mutant W512R containing a positively charged side chain converts GypXVII to F2 [Clavibacter michiganensis]; W512A (site-directed mutagenesis, mutation of a potential catalytic residue, the mutant shows slightly decreased activity with ginsenoside Rb1 and decreased activity with gypenoside XVII compared to the wild-type enzyme. Mutant W512A converts GypXVII to GypLXXV and F2 (cf.. EC 3.2.1.193)) [Clavibacter michiganensis]; W512K (site-directed mutagenesis, mutation of a potential catalytic residue, the mutant shows strongly decreased activity with ginsenoside Rb1 and with gypenoside XVII compared to the wild-type enzyme) [Clavibacter michiganensis]; W512R (site-directed mutagenesis, mutation of a potential catalytic residue, the mutant shows strongly decreased activity with ginsenoside Rb1 and with gypenoside XVII compared to the wild-type enzyme. mutant W512R containing a positively charged side chain converts GypXVII to F2, cf. EC 3.2.1.193) [Clavibacter michiganensis]
pH optimum: 7.5 [Clavibacter michiganensis]
Temperature optimum: 35 °C [Clavibacter michiganensis]
Cloning: recombinant expression of wild-type and mutant enzymes in Escherichia coli strain ER2566 [Clavibacter michiganensis]
Names used: cf. EC 3.2.1.191 and EC 3.2.1.194 [Clavibacter michiganensis]

Shin, K.; Oh, D. Classification of glycosidases that hydrolyze the specific positions and types of sugar moieties in ginsenosides (2016), Crit. Rev. Biotechnol., 36, 1036-1049 .
Organisms: Aspergillus niger, Aspergillus niger g.848, Aspergillus oryzae, Aspergillus sp., Citrus limon, Companilactobacillus paralimentarius, Fusobacterium sp., Globisporangium irregulare, Intrasporangium sp., Intrasporangium sp. GS603, Lactiplantibacillus pentosus, Lactiplantibacillus pentosus 6105, Leuconostoc mesenteroides, Leuconostoc mesenteroides DC102, Microbacterium esteraromaticum, Pseudarthrobacter chlorophenolicus, Saccharolobus solfataricus, Sphingomonas leidyi, Sulfolobus acidocaldarius, Leuconostoc citreum, Leuconostoc citreum LH1, Nocardioides panaciterrulae, Paecilomyces variotii, Paecilomyces variotii 229-7
Protein: isolated from kimchi [Leuconostoc citreum, Leuconostoc citreum LH1]; sp. nov., isolated from soil of a ginseng field [Nocardioides panaciterrulae]; i.e. Paecilomyces bainier [Paecilomyces variotii, Paecilomyces variotii 229-7]
Natural substrates and products: ginsenoside F2 + H2O -> ginsenoside C-K + D-glucose [Sphingomonas leidyi]; ginsenoside F2 + H2O -> ginsenoside C-K + 2 D-glucose [Aspergillus oryzae]; ginsenoside Rb1 + H2O -> ginsenoside C-K + 3 D-glucose (via ginsenoside F2) [Saccharolobus solfataricus, Aspergillus sp., Leuconostoc citreum, Leuconostoc citreum LH1]; ginsenoside Rb1 + H2O -> ginsenoside C-K + 3 D-glucose (via ginsenosides F2) [Sulfolobus acidocaldarius, Leuconostoc mesenteroides, Lactiplantibacillus pentosus, Microbacterium esteraromaticum, Fusobacterium sp., Companilactobacillus paralimentarius, Sphingomonas leidyi, Lactiplantibacillus pentosus 6105, Leuconostoc mesenteroides DC102]; ginsenoside Rb1 + H2O -> ginsenoside C-K + 3 D-glucose (via ginsenosides Rd and F2) [Aspergillus niger, Aspergillus niger g.848]; ginsenoside Rb1 + H2O -> ginsenoside F2 + 2 D-glucose [Aspergillus oryzae, Pseudarthrobacter chlorophenolicus, Intrasporangium sp., Globisporangium irregulare, Nocardioides panaciterrulae, Sphingomonas leidyi, Intrasporangium sp. GS603]; ginsenoside Rb1 + H2O -> ginsenoside Rg3 + 2 D-glucose [Paecilomyces variotii, Citrus limon, Paecilomyces variotii 229-7]; ginsenoside Rb1 + H2O -> ginsenoside Rh2 + 3 D-glucose (via ginsenoside F2) [Aspergillus sp.]; ginsenoside Rb2 + H2O -> ginsenoside F2 + D-glucose + L-arabinopyranose [Aspergillus oryzae, Pseudarthrobacter chlorophenolicus, Globisporangium irregulare]; ginsenoside Rb2 + H2O -> ginsenoside C-K + 2 D-glucose + L-arabinofuranose [Sulfolobus acidocaldarius, Microbacterium esteraromaticum]; ginsenoside Rb2 + H2O -> ginsenoside C-K + 2 D-glucose + L-arabinopyranose (via ginsenoside F2) [Saccharolobus solfataricus, Aspergillus sp.]; ginsenoside Rb2 + H2O -> ginsenoside C-K + 2 D-glucose + L-arabinopyranose (via ginsenosides Rd and F2) [Aspergillus niger, Aspergillus niger g.848]; ginsenoside Rb2 + H2O -> ginsenoside Rg3 + D-glucose + L-arabinopyranose [Citrus limon]; ginsenoside Rb2 + H2O -> ginsenoside Rh2 + 2 D-glucose + L-arabinopyranose (via ginsenoside F2) [Aspergillus sp.]; ginsenoside Rb3 + H2O -> ginsenoside C-K + 2 D-glucose + xylose (via ginsenoside F2) [Aspergillus niger, Aspergillus niger g.848]; ginsenoside Rc + H2O -> ginsenoside F2 + D-glucose + L-arabinofuranose [Aspergillus oryzae, Pseudarthrobacter chlorophenolicus, Globisporangium irregulare, Nocardioides panaciterrulae]; ginsenoside Rc + H2O -> ginsenoside C-K + 2 D-glucose + L-arabinofuranose (via ginsenoside F2) [Aspergillus niger, Saccharolobus solfataricus, Aspergillus sp., Aspergillus niger g.848]; ginsenoside Rc + H2O -> ginsenoside Rg3 + D-glucose + L-arabinofuranose [Citrus limon]; ginsenoside Rc + H2O -> ginsenoside Rh2 + 2 D-glucose + L-arabinofuranose (via ginsenoside F2) [Aspergillus sp.]; ginsenoside Rd + H2O -> ginsenoside Rg3 + D-glucose [Paecilomyces variotii, Paecilomyces variotii 229-7]; ginsenosidase type I enzymes simultaneously hydrolyze the sugars linked to C-20 and C-3 in the PPD-type ginsenosides and have broad hydrolysis patterns of A, B, C and D [Aspergillus niger, Paecilomyces variotii, Sulfolobus acidocaldarius, Leuconostoc mesenteroides, Lactiplantibacillus pentosus, Saccharolobus solfataricus, Aspergillus oryzae, Aspergillus sp., Microbacterium esteraromaticum, Citrus limon, Leuconostoc citreum, Fusobacterium sp., Pseudarthrobacter chlorophenolicus, Intrasporangium sp., Globisporangium irregulare, Nocardioides panaciterrulae, Companilactobacillus paralimentarius, Sphingomonas leidyi, Lactiplantibacillus pentosus 6105, Intrasporangium sp. GS603, Leuconostoc mesenteroides DC102, Leuconostoc citreum LH1, Aspergillus niger g.848, Paecilomyces variotii 229-7]
Specific activity: 29 µmol/min/mg (pH 7.0, 40°C) [Microbacterium esteraromaticum]; 137 µmol/min/mg (pH 3.5, 60°C) [Paecilomyces variotii]; 2020 µmol/min/mg (pH 5.5, 90°C) [Saccharolobus solfataricus]
Function: evolution (the enzyme belongs to the glycosyl hydrolase family 1, GH1) [Sulfolobus acidocaldarius, Saccharolobus solfataricus, Leuconostoc citreum, Pseudarthrobacter chlorophenolicus]; evolution (the enzyme belongs to the glycosyl hydrolase family 3, GH3) [Microbacterium esteraromaticum]
Subunits: x * 45000 [Leuconostoc citreum, Pseudarthrobacter chlorophenolicus]; x * 57000 [Sulfolobus acidocaldarius, Saccharolobus solfataricus]; x * 12000, native enzyme [Paecilomyces variotii]; x * 74000 [Aspergillus niger]; x * 79000 [Microbacterium esteraromaticum]
pH optimum: 3.5 [Paecilomyces variotii]; 5 [Aspergillus niger]; 5.5 [Sulfolobus acidocaldarius, Saccharolobus solfataricus]; 6 [Leuconostoc citreum, Pseudarthrobacter chlorophenolicus]; 7 [Microbacterium esteraromaticum]
Temperature optimum: 37 °C [Leuconostoc citreum, Pseudarthrobacter chlorophenolicus]; 40 °C [Microbacterium esteraromaticum]; 45 °C [Aspergillus niger]; 60 °C [Paecilomyces variotii]; 85 °C [Sulfolobus acidocaldarius]; 90 °C [Saccharolobus solfataricus]
Names used: beta-glucosidase [Paecilomyces variotii, Sulfolobus acidocaldarius, Saccharolobus solfataricus, Aspergillus sp., Microbacterium esteraromaticum, Leuconostoc citreum, Fusobacterium sp., Pseudarthrobacter chlorophenolicus]; ginsenosidase type I [Aspergillus niger, Paecilomyces variotii, Sulfolobus acidocaldarius, Leuconostoc mesenteroides, Lactiplantibacillus pentosus, Saccharolobus solfataricus, Aspergillus oryzae, Aspergillus sp., Microbacterium esteraromaticum, Citrus limon, Leuconostoc citreum, Fusobacterium sp., Pseudarthrobacter chlorophenolicus, Intrasporangium sp., Globisporangium irregulare, Nocardioides panaciterrulae, Companilactobacillus paralimentarius, Sphingomonas leidyi]; ginsenosidase type-I [Aspergillus niger]

Li, L.; Shin, S.Y.; Lee, S.J.; Moon, J.S.; Im, W.T.; Han, N.S. Production of ginsenoside F2 by using Lactococcus lactis with enhanced expression of beta-glucosidase gene from Paenibacillus mucilaginosus (2016), J. Agric. Food Chem., 64, 2506-2512 .
Organisms: Paenibacillus mucilaginosus, Paenibacillus mucilaginosus KCTC 3870
Natural substrates and products: ginsenoside Rb1 + H2O -> ginsenoside Rd + D-glucose [Paenibacillus mucilaginosus, Paenibacillus mucilaginosus KCTC 3870]; ginsenoside Rd + H2O -> ginsenoside F2 + D-glucose [Paenibacillus mucilaginosus, Paenibacillus mucilaginosus KCTC 3870]; ginsenoside Rg3 + H2O -> ginsenoside Rh2 + D-glucose [Paenibacillus mucilaginosus, Paenibacillus mucilaginosus KCTC 3870]; bioconversion of major ginsenosides to F2 during milk fermentation [Paenibacillus mucilaginosus, Paenibacillus mucilaginosus KCTC 3870]
Substrates and products: recombinant His-tagged enzyme BGL hydrolyzes the outer glucose moiety of C-3 and C-20 positions of the major ginsenosides (Rb1 and Rd) and produces the minor ginsenoside F2: the pathway is Rb1 -> Rd -> F2. Furthermore, the enzyme transforms the minor ginsenoside Rg3 to Rh2: pathway Rg3 -> Rh2 [Paenibacillus mucilaginosus, Paenibacillus mucilaginosus KCTC 3870]
pH optimum: 7 (assay at) [Paenibacillus mucilaginosus]
Temperature optimum: 37 °C (assay at) [Paenibacillus mucilaginosus]
Cloning: gene BglPm, recombinant expression of C-terminally His6-tagged enzyme in Lactococcus lactis strain NZ9000, method optimization [Paenibacillus mucilaginosus]
Purification: recombinant C-terminally His6-tagged enzyme from Lactococcus lactis strain NZ9000 by nickel affinity chromatography [Paenibacillus mucilaginosus]
Application: synthesis (production of the pharmacologically active minor ginsenoside F2 from the major ginsenosides Rb1 and Rd by using the recombinant Lactococcus lactis strain expressing heterologous the beta-glucosidase gene) [Paenibacillus mucilaginosus]
Names used: Bgl [Paenibacillus mucilaginosus]; BglPm [Paenibacillus mucilaginosus]

Fu, Y.; Yin, Z.H.; Wu, L.P.; Yin, C.R. Biotransformation of ginsenoside Rb1 to ginsenoside C-K by endophytic fungus Arthrinium sp. GE 17-18 isolated from Panax ginseng (2016), Lett. Appl. Microbiol., 63, 196-201 .
Organisms: Arthrinium sp. GE 17-18
Protein: isolated from Panax ginseng roots, an endophytic fungus in Panax ginseng
Substrates and products: ginsenoside F2 + H2O -> ginsenoside C-K + D-glucose; ginsenoside Rb1 + H2O -> ginsenoside Rd + D-glucose; ginsenoside Rd + H2O -> ginsenoside F2 + D-glucose

Liu, C.; Zuo, K.; Yu, H.; Sun, C.; Zhang, T.; Xu, L.; Jin, Y.; Im, W.; Jin, F. Preparation of minor ginsenosides C-Mx and C-K from notoginseng leaf ginsenosides by a special ginsenosidase type-I (2015), Process Biochem., 50, 2158-2167 .
Organisms: Aspergillus niger, Aspergillus niger g.848
Natural substrates and products: compound Mc + H2O -> compound K + L-arabinofuranose [Aspergillus niger]; compound Mc1 + H2O -> compound Mc + D-glucose [Aspergillus niger]; compound Mx + H2O -> compound K + D-xylose [Aspergillus niger]; compound Mx-1 + H2O -> compound Mx + D-glucose [Aspergillus niger]; compound O + H2O -> compound Y + D-glucose [Aspergillus niger]; compound Y + H2O -> compound K + L-arabinopyranose [Aspergillus niger]; ginsenoside F2 + H2O -> compound K + D-glucose [Aspergillus niger]; ginsenoside Rb2 + H2O -> compound O + D-glucose [Aspergillus niger]; ginsenoside Rb3 + H2O -> ginsenoside Rd + D-xylose [Aspergillus niger, Aspergillus niger g.848]; ginsenoside Rb3 + H2O -> compound Mx1 + D-glucose [Aspergillus niger]; ginsenoside Rc + H2O -> ginsenoside Rd + L-arabinofuranose [Aspergillus niger, Aspergillus niger g.848]; ginsenoside Rc + H2O -> compound Mc1 + D-glucose [Aspergillus niger]; ginsenoside Rd + H2O -> ginsenoside F2 + D-glucose [Aspergillus niger]; substrates are notoginseng leaf ginsenosides [Aspergillus niger, Aspergillus niger g.848]
Substrates and products: ginsenoside Rb1 + H2O -> ginsenoside Rd + D-glucose [Aspergillus niger, Aspergillus niger g.848]; the enzyme first hydrolyzes the C-20 position 20-O-Glc of ginsenoside Rb1, and then C-3 position 3-O-Glc via a single pathway: Rb1 -> Rd -> F2 -> C-K. It first hydrolyzes 3-O-Glc of ginsenoside Rb2 and Rc, and then 20-O-Ara via a single pathway: Rb2 -> C-O -> C-Y -> C-K and Rc -> C-Mc1 -> C-Mc -> C-K. It mainly hydrolyzes 3-O-Glc of Rb3 via pathway: Rb3 -> C-Mx1 -> C-Mx -> C-K, and slowly hydrolyzes 20-O-Xyl of Rb3 via pathway Rb3 -> Rd -> F2 -> C-K. The average mole yields are 48.2% for compound Mx from ginsenoside Rb3 and compound Mx1, and 41.2% for compound K from other ginsenosides. Products are identified by by TLC and HPLC analysis and NMR spectroscopy. The ability of the pure enzyme to hydrolyze 3-O- and 20-O-glucoside proves that it is a ginsenosidase type-I [Aspergillus niger, Aspergillus niger g.848]
KM: Vmax is 79.6 mM/h for Rb1, 45.6 mM/h for Rb2, 1.62 mM/h for Rb3 to Rd, 10.8 mM/h for Rb3 to C-Mx1, and 6.16 mM/h for Rc [Aspergillus niger]; 5.46 mM for ginsenoside Rc (pH 5.0, 45°C) [Aspergillus niger]; 15.1 mM for ginsenoside Rb3 (pH 5.0, 45°C, formation of compound Mx-1) [Aspergillus niger]; 16.6 mM for ginsenoside Rb1 (pH 5.0, 45°C) [Aspergillus niger]; 16.6 mM for ginsenoside Rb3 (pH 5.0, 45°C, formation of ginsenoside Rd) [Aspergillus niger]; 20.4 mM for ginsenoside Rb2 (pH 5.0, 45°C) [Aspergillus niger]
Subunits: x * 75000, SDS-PAGE [Aspergillus niger]
pH optimum: 5 [Aspergillus niger]
Temperature optimum: 45 °C [Aspergillus niger]
Purification: native enzyme from mycelium by anion exchange chromatography to homogeneity [Aspergillus niger]
Names used: ginsenosidase type-I [Aspergillus niger]